Toxoplasma gondii effectors are master regulators of the inflammatory response
Toxoplasma gondii effectors are master regulators of the inflammatory response. Mariane B. Melo, et al. Trends Parasitol. ;27(11):487-495. PMC3200456, Figure 1

(1) Toll-like receptors (TLRs) are activated upon recognition of pathogen associated molecular patterns (PAMPs). The main TLR ligand identified in T. gondii is a parasite profilin-like protein (TgPRF) that can bind to and activate TLR11 [, ]. Toxoplasma is also armed with molecules of glycosylphosphatidylinositol anchors (GPI) and glycoinositolphospholipids (GIPLs) that can be recognized by TLR2 and TLR4 []. (2) TLR engagement triggers MyD88-dependent signaling pathways that culminate with the activation of NF-kB. However, T. gondii strains that express the active form of the dense granule protein GRA15 are able to directly activate NF-κB through a MyD88-independent mechanism. (3) NF-κB activation leads to transcription of a series of pro-inflammatory genes, including genes for IL-1β, IL-12, IL-18, induced nitric oxide synthase (iNOS) and some NOD-like receptors (NLRs). Nevertheless, parasite ROP16 is able to suppress the IL-12 response of infected macrophages stimulated with the TLR agonists [] and to inhibit NF-κB transcriptional activity [], possibly due to its ability to phosphorylate and activate STAT3/6 [], which dampens TLR-induced cytokine production. Parasite induced MAPK signaling pathways also modulate IL-12 production [], and there is evidence that T. gondii ROP38 may regulate MAPK function []. (4) Binding of ATP to the purinergic receptor P2X7 and the subsequent efflux of intracellular K+ leads to activation of the inflammasome [, ]. Although it is not known if Toxoplasma infection affects P2X7R function, the parasite secretes nucleoside triphosphate hydrolases (NTPases) that could possibly control extracellular levels of ATP. (5) Inflammasome stimulation activates caspase-1, which cleaves the proforms of IL-1β and IL-18 generating bioactive cytokines. Both IL-1β and IL-18 receptors activate NF-κB and MAPK signaling and subsequent pro-inflammatory cytokine production. Toxoplasma is known to induce IL-1β and IL-18 secretion, both of which serve to amplify IFNγ production by NK cells [, ]. It remains to be elucidated if the parasite can directly activate the inflammasome or modulate caspase-1 activity. (6) IFNγ binding to its receptor triggers the JAK/STAT pathway, leading to phosphorylation of STAT1. Phosphorylated STAT1 then dimerizes and translocates to the nucleus, leading to transcription of interferon-stimulated genes, including the transcription factor IRF1, class II MHC and interferon regulated GTPases (IRGs). Yet, Toxoplasma infected cells display a marked inhibition of STAT1 dependent transcription [], and parasite secreted kinase ROP18 can phosphorylate and inactivate IRGs (7), preventing their accumulation on the parasitophorous vacuole membrane and protecting the parasite from IRG-dependent intracellular killing [, ]. Abbreviations: IRF1, interferon regulatory factor 1; JAK, Janus kinases; MAPK, mitogen-activated protein kinase; STAT, signal transducer and activator of transcription; ROS, reactive oxygen species.

Text mining of the figure suggests these Homo sapiens genes: IFNG, IL1B, CASP1
